Curated chemical-gene interactions, Comparative Toxicogenomics Database
Organism: Homo sapiens

The compound results in decreased expression of mRNA:
- CFLAR, MCL1 (PMID 27729209)

The compound results in decreased expression of protein:
- CFLAR, MCL1 (PMID 27729209)

The compound results in increased activity of protein:
- CASP3 (PMID 27729209)

The compound results in increased cleavage of protein:
- PARP1 (PMID 27729209)

Interactions in context:
- the compound results in increased expression of and results in increased activity of BAX protein (PMID 27729209)
- CFLAR protein inhibits the reaction [the compound results in increased cleavage of PARP1 protein] (PMID 27729209)
- RELA protein inhibits the reaction [the compound results in decreased expression of CFLAR protein] (PMID 27729209)
- SP1 protein inhibits the reaction [the compound results in decreased expression of CFLAR protein] (PMID 27729209)
- MCL1 protein inhibits the reaction [the compound results in increased cleavage of PARP1 protein] (PMID 27729209)
- RELA protein inhibits the reaction [the compound results in decreased expression of MCL1 protein] (PMID 27729209)
- SP1 protein inhibits the reaction [the compound results in decreased expression of MCL1 protein] (PMID 27729209)
- benzyloxycarbonyl-valyl-alanyl-aspartic acid analog inhibits the reaction [the compound results in increased cleavage of PARP1 protein] (PMID 27729209)

Effects on cell and tissue processes:
- benzyloxycarbonyl-valyl-alanyl-aspartic acid analog inhibits the reaction [the compound results in increased apoptotic process], in Kidney, Cell Line, Tumor (PMID 27729209)
- CFLAR protein inhibits the reaction [the compound results in increased apoptotic process], in Kidney, Cell Line, Tumor (PMID 27729209)
- the compound results in increased apoptotic process, in Kidney, Cell Line, Tumor (PMID 27729209)
- the compound results in increased apoptotic process, in Lung, Cell Line, Tumor (PMID 27729209)
- the compound results in increased apoptotic process, in Neuroglia, Cell Line, Tumor (PMID 27729209)
- the compound results in increased cellular response to DNA damage stimulus, in Kidney, Cell Line, Tumor (PMID 27729209)
- the compound results in increased negative regulation of mitotic cell cycle, in Kidney, Cell Line, Tumor (PMID 27729209)
- MCL1 protein inhibits the reaction [the compound results in increased negative regulation of mitotic cell cycle], in Kidney, Cell Line, Tumor (PMID 27729209)
- the compound affects regulation of mitochondrial membrane potential, in Kidney, Cell Line, Tumor (PMID 27729209)
- the compound results in increased release of cytochrome c from mitochondria, in Kidney, Cell Line, Tumor (PMID 27729209)

Compound: jaceosidin (MeSH C477508)
